Reaction: H2O + Sorbitol 6-phosphate <-> Phosphate + Sorbitol (SABIO-RK)
KEGG Reaction: R02866
MetaNetX Reaction: MNXR107787
Rhea Reaction: 24580
MetaCyc Reaction: SORBITOL-6-PHOSPHATASE-RXN

Homo sapiens: N-acylneuraminate-9-phosphatase (EC 3.1.3.29), NANP (Q8TBE9). Source: Identification of the sequence encoding N-acetylneuraminate-9-phosphate phosphatase (PMID 16237198).
  - Sorbitol 6-phosphate + H2O => Sorbitol + Phosphate
  values for wildtype polyHis tagged, pH 7.4, 37.0 °C: kcat/Km(Sorbitol 6-phosphate) 75 M^-1 s^-1